GlxR regulon
Corynebacterium glutamicum ATCC 13032, CollecTF

Regulator gene: Q79VI7, CRP-like cAMP-activated global transcriptional regulator GlxR

Repressed targets (2):
- CGL_RS15060 (NCgl2920), cupin domain-containing protein: site GTGTTTGTGACTTCGAACATA at NC_003450.3:3226789-3226809, Beta-gal reporter assay, DNAse footprinting, EMSA, Motif-discovery, Site directed mutagenesis, PMID 24795375
- CGL_RS15070 (NCgl2922), MFS transporter: site TGTAACTTGGCTCACC at NC_003450.3:3227719-3227734, Beta-gal reporter assay, DNAse footprinting, EMSA, Motif-discovery, Site directed mutagenesis, PMID 24795375; site TGTGACAGAGTCAACTCTCGG at NC_003450.3:3227781-3227801, Beta-gal reporter assay, DNAse footprinting, EMSA, Motif-discovery, Site directed mutagenesis, PMID 24795375
